Fatty Acid Desaturation in Homo sapiens
Subsystem of Bordbar2011_TissueSpecific-Adipocyte_MetabolicNetwork (BioModels MODEL1111070000), a genome-scale metabolic model of Homo sapiens. It holds 9 reactions and 3 genes.

1. Myristicoyl-CoA desaturase (n-C14:0CoA -> C14:1CoA, n-5)
   H+ + NADPH + O2 + Tetradecanoyl-CoA (n-C14:0CoA) → 2 H2O + NADP+ + tetradecenoyl-CoA (C14:1CoA, n-5)  (cytoplasm)
   Genes: NM_001037582.1 or NM_024906.1 or NM_005063.4

2. Palmitoyl-CoA desaturase (n-C16:0CoA -> C16:1CoA, n-7)
   H+ + NADPH + O2 + Palmitoyl-CoA (n-C16:0CoA) → 2 H2O + hexadecenoyl-CoA (C16:1CoA, n-7) + NADP+  (cytoplasm)
   Genes: NM_005063.4 or NM_001037582.1 or NM_024906.1

3. Palmitoyl-CoA desaturase (n-C16:0CoA -> C16:1CoA, n-9)
   H+ + NADPH + O2 + Palmitoyl-CoA (n-C16:0CoA) → 2 H2O + hexadecenoyl-CoA (C16:1CoA, n-9) + NADP+  (cytoplasm)

4. Palmitoyl-CoA desaturase (n-C17:0CoA -> C17:1CoA, n-8)
   H+ + heptadecanoyl CoA (C17:0CoA) + NADPH + O2 → 2 H2O + heptadecenoyl CoA (C17:1CoA, n-8) + NADP+  (cytoplasm)
   Genes: NM_005063.4 or NM_024906.1 or NM_001037582.1

5. stearoyl-CoA desaturase (n-C18:0CoA -> C18:1CoA, n-5)
   H+ + NADPH + O2 + Stearyl-CoA (n-C18:0CoA) → 2 H2O + NADP+ + octadecenoyl-CoA (C18:1CoA, n-5)  (cytoplasm)

6. stearoyl-CoA desaturase (n-C18:0CoA -> C18:1CoA, n-7)
   H+ + NADPH + O2 + Stearyl-CoA (n-C18:0CoA) → 2 H2O + NADP+ + octadecenoyl-CoA (C18:1CoA, n-7)  (cytoplasm)

7. stearoyl-CoA desaturase (n-C18:0CoA -> C18:1CoA, n-9), adipocyte
   H+ + NADPH + O2 + Stearyl-CoA (n-C18:0CoA) → 2 H2O + NADP+ + octadecenoyl-CoA (C18:1CoA, n-9)  (cytoplasm)
   Genes: NM_005063.4 or NM_001037582.1 or NM_024906.1

8. stearoyl-CoA desaturase (n-C20:0CoA -> C20:1CoA, n-11)
   Eicosanoyl-CoA (n-C20:0CoA) + H+ + NADPH + O2 → eicosenoyl-CoA (C20:1CoA, n-11) + 2 H2O + NADP+  (cytoplasm)
   Genes: NM_005063.4 or NM_024906.1 or NM_001037582.1

9. stearoyl-CoA desaturase (n-C22:0CoA -> C22:1CoA, n-9)
   docosanoyl-CoA (C22:0CoA) + H+ + NADPH + O2 → docosenoyl-CoA (C22:1CoA, n-9) + 2 H2O + NADP+  (cytoplasm)

Genes: NM_001037582.1, NM_024906.1, NM_005063.4